Text mining of the figure suggests these Homo sapiens genes: MICE, TNF, TRAF6, MPO, TIMP3, TIMP2, GFAP, NLRP3

Caption: Schematic representation of host immune response induced by multidrug-resistant Pseudomonas aeruginosa (MDR-PA) in endophthalmitis. MDR-PA triggers an initial response which leads to higher infiltration of leukocytes and macrophages in the vitreous cavity, followed by release of cytokines (IL-1β, IL-6, IL-1α, TNF-α, IL-18), chemokines (CXCL-5, CCL-6), MPO, granzyme, and MMPs. It is beneficial for the host when the aforementioned cytokines are produced in appropriate amounts, but toxic when produced in a deregulated fashion. Transcriptome analysis revealed that pathways like NF-κβ, MAPK, TNF signaling, JAK-STAT, and complement cascade are among the top enriched pathways. IL-1β and TNF-α promote TRAF1–TRAF6–NF-κβ pathway, while IL-6 promotes STAT-6-JAK/STAT pathway which in turn can modulate the immune response. NF-κβ pathway further promotes the recruitment of immune cells and cytokines. TNF-receptor proteins are known to activate p38 and its downstream target MAPK kinase-activated kinase-2 (MK2). MDR-PA also activates the NLRP3 inflammasome and its main effector caspase 1, leading to the secretion of mature IL-1β and IL-18. It also activates TLR4-dependent caspase-4, leading to pyroptosis. In the presence of caspase-1, caspase-8 acts as a positive modulator of the NLRP3-dependent caspase-1 signaling cascades that drive both IL-1β production and pyroptotic death. All together, these pathways again contribute to the cytokine/chemokine storm by releasing massive amounts of proinflammatory cytokines which might be the reason behind the collateral damage. Rapid and excessive production of these molecules compared with the endophthalmitis caused by the antibiotic susceptible strain, necessitates the usage of targeted anti-inflammatory agents along with antibiotics to control and reduce the bystander damage to the retina. IL, interleukin; TNF, tumor necrosis factor; CCL, CC-chemokine ligand; CXCL, CXC-chemokine ligand; NF-κβ, nuclear factor kappa light chain enhancer of activated B cells; TRAF, tumor necrosis factor receptor–associated factor; NLRP3, NOD-, LRR-, and pyrin domain-containing protein 3.
Paper: Transcriptomic and Histological Analysis of Exacerbated Immune Response in Multidrug-Resistant Pseudomonas aeruginosa in a Murine Model of Endophthalmitis. Poonam Naik, et al. Front Immunol. 2021;12:789023. PMC8761737, F8
Pathway figure: Transcriptomic and Histological Analysis of Exacerbated Immune Response in Multidrug-Resistant Pseudomonas aeruginosa in a Murine Model of Endophthalmitis
